Pathway figure: Osteoclast-mediated bone resorption reactivates dormant tumor cells
Paper: Nanoparticles and bone microenvironment: a comprehensive review for malignant bone tumor diagnosis and treatment. Yujing Guan, et al. Mol Cancer. 2024;23(NA). PMC11529338, F3
Candidate Homo sapiens genes, from OCR of the figure and alias matching: TBK1, CXCR4, ROR2, LIFR, CXCL12, BMP7, WNT5A, LIF, MTOR, DKK3, BMP1, TGFB2, CDH2, GAS6

Caption: Osteoclast-mediated bone resorption reactivates dormant tumor cells. When bone tissue is damaged or stimulated, osteoclasts are activated and cluster at the bone surface. Through the release of acidic protons and enzymes, they lower the pH of the bone matrix, resulting in the breakdown of inorganic salts and collagen fibers. This process leads to bone resorption and the release of growth factors and extracellular matrix components stored in the bone matrix. In the presence of active osteoclasts, dormant tumor cells can be reactivated as the released growth factors and matrix-derived molecules bind to receptors on the tumor cells, leading to the activation of cellular signaling pathways associated with proliferation, survival, and immune evasion. This reactivation process may promote the transition of dormant tumor cells from a quiescent to an active state, facilitating their growth, invasion, and metastasis
